# atrophin-1 interacting protein 1
KEGG ortholog K05629
Symbol: AIP1

[Pathways]
- Rap1 signaling pathway (map04015)
- PI3K-Akt signaling pathway (map04151)
- IgSF CAM signaling (map04517)

[Diseases]
- Nephrotic syndrome (H01657)

[Genes in model organisms]
- Homo sapiens (human): MAGI2
- Mus musculus (house mouse): Magi2
- Rattus norvegicus (rat): Magi2
- Danio rerio (zebrafish): magi2b, magi2a

[References]
- Wood JD et al. Atrophin-1, the DRPLA gene product, interacts with two families of WWdomain-containing proteins. Mol Cell Neurosci 11:149-60 (1998) PMID:9647693
